Pathway figure: A hypothetical yeast enzymatic pathway regulated by a hypothetical signaling pathway
Paper: What’s Downstream? A Set of Classroom Exercises to Help Students Understand Recessive Epistasis . Jennifer K. Knight, et al. J Microbiol Biol Educ. 2013;14(2):197-205. PMC3867757, F1

Caption: A hypothetical yeast enzymatic pathway regulated by a hypothetical signaling pathway. (A) Enzymatic pathway alone (see text for context). A, B, and C are small molecules. Heavy arrows represent enzymatic reactions, and light arrows represent expression of the genes that encode the corresponding enzymes in the pathway. This pathway is controlled by the presence or absence of sucralose. (B) The same enzymatic pathway (lower line), intersecting with a signaling pathway (blue line) that is controlled by the presence or absence of neotame. In the signaling pathway, R, S, and T are proteins with the functions shown, encoded by Genes 3, 4, and 5 respectively. Light arrows indicate gene expression, but here, heavy arrows represent regulatory interactions: pointed arrows indicate activation, and the blunt arrow indicates inhibition. For example, in the presence of both sucralose and neotame, if the receptor R is activated by neotame binding, it activates the protein S. If S is active, it inactivates the transcription factor T, which is otherwise active and is required to activate transcription of Gene 2.
